Reaction: 2 H(+) (MNXM1) + carbonyl sulfide (MNXM2984) + 2 chloride (MNXM735978) = thiophosgene (MNXM9153) + H2O (WATER)
Mass and charge balanced.
Compounds:
- H(+) (MNXM1; mnx:PROTON), H, charge 1, SMILES [H+]
- carbonyl sulfide (MNXM2984; chebi:16573), COS, charge 0, SMILES O=C=S
- chloride (MNXM735978; chebi:17996), Cl, charge -1, SMILES [Cl-]
- thiophosgene (MNXM9153; chebi:29366), CCl2S, charge 0, SMILES S=C(Cl)Cl
- H2O (WATER; mnx:WATER), H2O, charge 0, SMILES [H]O[H]

The same reaction in each source database:
- ModelSEED: H2O + carbon chlorosulfide = 2 H+ + 2 Cl- + Carbonyl sulfide

Names: RXN-8399.c

Source identifiers: ModelSEED rxn24896
MetaNetX MNXR177217
